A biochemical reaction

Equation
4-Hydroxybenzoyl-[acp] + 8 Malonyl-CoA + 16 NADPH + 16 H+ <=> 17-(4-Hydroxyphenyl)heptadecanoyl-[acp] + 8 CO2 + 8 CoA + 16 NADP+ + 8 H2O

Compounds
- H2O (C00001, H2O)
- NADPH (C00005, C21H30N7O17P3)
- NADP+ (C00006, C21H29N7O17P3)
- CoA (C00010, C21H36N7O16P3S)
- CO2 (C00011, CO2)
- H+ (C00080, H)
- Malonyl-CoA (C00083, C24H38N7O19P3S)
- 4-Hydroxybenzoyl-[acp] (C21505, C7H5O2SR)
- 17-(4-Hydroxyphenyl)heptadecanoyl-[acp] (C21506, C23H37O2SR)

Name of this reaction: malonyl-CoA:4-hydroxybenzoyl-[4-hydroxyphenylalkanoate synthase] malonyltransferase (4-hydroxyphenylalkanoate-forming)
KEGG reaction R11615

Enzymes
- (4-hydroxyphenyl)alkanoate synthase (EC 2.3.1.261)

Orthologs
- 4-hydroxyphenylalkanoate synthase (pks1_15, K12430)

Cross-references
- RHEA: 50467
